Reaction: but-3-en-2-one (MNXM7139) + [Oxidized NADPH---hemoprotein reductase] (MNXM729103) + (3E)-4,8-dimethylnona-1,3,7-triene (MNXM9465) + 2 H2O (WATER) = [Reduced NADPH---hemoprotein reductase] (MNXM728239) + (3S,6E)-nerolidol (MNXM735062) + O2 (MNXM735438)
Not balanced or not checked.
Compounds:
- but-3-en-2-one (MNXM7139; chebi:48058), C4H6O, charge 0, SMILES C=CC(C)=O
- [Oxidized NADPH---hemoprotein reductase] (MNXM729103; keggC:C03161)
- (3E)-4,8-dimethylnona-1,3,7-triene (MNXM9465; chebi:60158), C11H18, charge 0, SMILES C=C/C=C(\C)CCC=C(C)C
- H2O (WATER; mnx:WATER), H2O, charge 0, SMILES [H]O[H]
- [Reduced NADPH---hemoprotein reductase] (MNXM728239; keggC:C03024)
- (3S,6E)-nerolidol (MNXM735062; chebi:59958), C15H26O, charge 0, SMILES C=C[C@@](C)(O)CC/C=C(\C)CCC=C(C)C
- O2 (MNXM735438; chebi:15379), O2, charge 0, SMILES O=O

The same reaction in each source database:
- KEGG: Nerolidol + [Reduced NADPH---hemoprotein reductase] + Oxygen <=> (3E)-4,8-Dimethylnona-1,3,7-triene + But-3-en-2-one + [Oxidized NADPH---hemoprotein reductase] + 2 H2O

Names: (3S,6E)-nerolidol,[reduced NADPH---hemoprotein reductase]:oxygen oxidoreductase; dimethylnonatriene synthase
EC numbers: 1.14.14.59 (dimethylnonatriene synthase)
Source identifiers: KEGG R11949
MetaNetX MNXR163555
